Reaction: 2 NADH + 2 H+ + Dimethylglyoxal <-> 2 NAD+ + 2,3-Butanediol (SABIO-RK)

Rattus norvegicus: 3(or 17)beta-hydroxysteroid dehydrogenase (EC 1.1.1.51), Akr1c12 (Q2MHD9). Source: Molecular cloning of a novel type of rat cytoplasmic 17beta-hydroxysteroid dehydrogenase distinct from the type 5 isozyme (PMID 16788056).
  NADH + H+ + Dimethylglyoxal => 2,3-Butanediol + NAD+; tissue liver; rate law Michaelis-Menten; recombinant; pH 7.4, 25 °C; Km(Dimethylglyoxal) 0.0048 M, kcat/Km(Dimethylglyoxal) 333.3 M^-1 s^-1, kcat 1.667 s^-1, concentration(NADH) 0.0001 M